PDZD9 (Homo sapiens): relations recorded in Comparative Toxicogenomics Database

PDZD9 is affected by (+)-catechin [PMID 24763279]; benzo[a]pyrene [PMID 27901495].